Protein: pakB
Organism: Dictyostelium discoideum
Source: Gene Ontology annotations (dictyBase)
Regulator gene: DDB_G0276459, PAKA subfamily protein kinase

Targets (3):
- myoK (Q9XXV8), class I myosin: target of myosin heavy chain kinase activity, direct assay, PMID 20200225
- myoD (P34109), class I myosin: target of myosin heavy chain kinase activity, direct assay, PMID 8943216
- pakB (Q869N2), PAKA subfamily protein kinase: target of protein serine kinase activity, direct assay, during or as part of peptidyl-serine autophosphorylation, PMID 9774403
